Pathway figure: Oxygen as a Master Regulator of Human Pluripotent Stem Cell Function and Metabolism
Paper: Oxygen as a Master Regulator of Human Pluripotent Stem Cell Function and Metabolism. Kinga Nit, et al. J Pers Med. 2021 Sep;11(9):905. PMC8466012, F4
Text mining of the figure suggests these Homo sapiens genes: PDK1, PDK4, HIF1A
Text mining of the figure suggests these Mus musculus genes: Pdk1, Pdk4, Hif1a

Caption: Outline of the cellular oxidative metabolism under normoxia. In O2 abundance, glucose catabolism to pyruvate is active. Next, pyruvate is transported to mitochondria to fuel the TCA cycle. The rate-limiting enzyme, PDH complex, is dephosphorylated and active. Glucose carbons form acetyl-CoA, and, as citrate, are transported to the cytoplasm for FA biosynthesis. ATP is produced mainly via OxPhos, with the generation of ROS. The continuous degradation of the HIF1α protein occurs under high oxygen levels. OxPhos favors spontaneous differentiation of PSCs. Abbreviations: AMP—adenosine monohosphate; AMPK—adenosine 5’-monophosphate-activated protein kinase; ATP—adenosine triphosphate; ETC—electron transport chain; FA—fatty acids; GLUTs—glucose transporters; HIF1α—hypoxia inducible factor 1α; NADPH—nicotinamide adenine dinucleotide phosphate; OXPHOS—oxidative phosphorylation; PDH—pyruvate dehydrogenase; PDK1/4—pyruvate dehydrogenase kinase 1/4; PPP—pentose phosphate pathway; ROS—reactive oxygen species; TCA—tricarboxylic acid.
